5 reactions in ModelSEED biochemistry, ordered through shared intermediates.

1. L-Lysine:oxygen 2-oxidoreductase (decarboxylating) (rxn00312): O2 + L-Lysine => H2O + CO2 + 5-Aminopentanamide. EC 1.13.12.2
2. 5-Aminopentanamide amidohydrolase (rxn01630): H2O + 5-Aminopentanamide <=> NH3 + 5-Aminopentanoate. EC 3.5.1.30; dG'0 -2.9 +/- 0.6 kcal/mol (eQuilibrator)
3. 5-Aminopentanoate:2-oxoglutarate aminotransferase (rxn01631): 2-Oxoglutarate + 5-Aminopentanoate <=> L-Glutamate + 5-Oxopentanoate. EC 2.6.1.48; dG'0 -0.1 +/- 0.5 kcal/mol (eQuilibrator)
4. RXN-8182.c (rxn24668): H2O + NADP + 5-Oxopentanoate => NADPH + 2 H+ + Glutarate. EC 1.2.1.20; dG'0 -9.0 +/- 0.4 kcal/mol (eQuilibrator)
5. unnamed reaction (rxn43527): Succinyl-CoA + Glutarate <=> Succinate + Glutaryl-CoA. dG'0 -0.2 +/- 0.4 kcal/mol (eQuilibrator)

Name of this MetaCyc pathway: L-lysine degradation IV
Classes: L-lysine Degradation; Proteinogenic Amino Acid Degradation; Amino Acid Degradation; Degradation/Utilization/Assimilation
Contained in: superpathway of L-lysine degradation